Bisphenol A (cpd09476) in ModelSEED biochemistry

formula C15H16O2, charge 0, mass 228.0; SMILES CC(C)(c1ccc(O)cc1)c1ccc(O)cc1; InChIKey IISBACLAFKSPIT-UHFFFAOYSA-N

Synonyms: 2, 2-Bis(4-hydroxyphenyl)propane; 2,2-Bis(4'-hydroxyphenyl)propane; 2,2-Bis(4-Hydroxyphenyl)propane; 2,2-Bis(p-hydroxyphenyl)propane; 2,2-Di(4-hydroxyphenyl)propane; 2,2-Di(4-phenylol)propane; 4,4'-(1-Methylethane-1,1-diyl)diphenol; 4,4'-(1-Methylethylidene)bisphenol

KEGG C13624; MetaCyc CPD-18833; ChEBI 33216

Formed in:
- H+ + Monobromobisphenol A <=> HBr + Bisphenol A (rxn04688, EC 1.97.1.-)
- 4-Methyl-2,4-bis-(p-hydroxyphenyl)pent-1-ene => Bisphenol A (rxn04689)
- Adenosine 3-5-bisphosphate + H+ + bisphenyl A sulfate => 3-phosphoadenylylsulfate + Bisphenol A (rxn56117)
Consumed in:
- Bisphenol A => BPAcatechol (rxn04690)
- NADH + O2 + H+ + Bisphenol A => H2O + NAD + 1,2-Bis(4-hydroxyphenyl)-2-propanol (rxn04692, EC 1.14.-.-)
- NADH + O2 + H+ + Bisphenol A => H2O + NAD + 2,2-Bis(4-hydroxyphenyl)-1-propanol (rxn04693, EC 1.14.13.-)
- 2 Bisphenol A => 4-Methyl-2,4-bis-(p-hydroxyphenyl)pent-1-ene (rxn39777)
- NADPH + O2 + H+ + Bisphenol A => H2O + NADP + 1,2-Bis(4-hydroxyphenyl)-2-propanol (rxn44155, EC 1.14.13.M17)